Reaction: cholest-4-en-3-one,reduced-[2Fe-2S]-ferredoxin:oxygen oxidoreductase [(25R)-26-hydroxycholest-4-en-3-one forming]
KEGG reaction R11358

[Equation]
Cholest-4-en-3-one + 2 Reduced [2Fe-2S] ferredoxin + Oxygen <=> (25R)-26-Hydroxycholest-4-en-3-one + 2 Oxidized [2Fe-2S] ferredoxin + H2O

[Compounds]
H2O (C00001, H2O)
Oxygen (C00007, O2)
Cholest-4-en-3-one (C00599, C27H44O)
(25R)-26-Hydroxycholest-4-en-3-one (C21303, C27H44O2)
Reduced [2Fe-2S] ferredoxin (C22150)
Oxidized [2Fe-2S] ferredoxin (C22151)

[Substrate-product pairs]
Cholest-4-en-3-one / (25R)-26-Hydroxycholest-4-en-3-one (RC01216)

[Enzymes]
cholest-4-en-3-one 26-monooxygenase [(25R)-3-oxocholest-4-en-26-oate forming] (EC 1.14.15.28)

[Orthologs]
cholest-4-en-3-one 26-monooxygenase (CYP142, K16046)

[Comment]
the first step of three-step reaction (see R11361, R11358+R11359+R11360)

[Cross-references]
RHEA: 43915
